Pathway figure: Fluorinated Protein and Peptide Materials for Biomedical Applications
Paper: Fluorinated Protein and Peptide Materials for Biomedical Applications. Julia M. Monkovic, et al. Pharmaceuticals (Basel). 2022 Oct;15(10):1201. PMC9609677, F3

Caption: Proposed biosynthetic pathway of to produce FAc and 4-FT in S. cattleya. Redrawn from []. Copyright 2014 Wang Y. et al. under Creative Commons Attribution License.
